ModelSEED biochemistry: compounds

3-Phenylphenol (cpd10041): formula C12H10O, charge 0, mass 170.0; SMILES Oc1cccc(-c2ccccc2)c1; InChIKey UBXYXCRCOKCZIT-UHFFFAOYSA-N; synonyms 3-Hydroxybiphenyl; KEGG C14342
Trifluralin (cpd10042): formula C13H16F3N3O4, charge 0, mass 335.0; SMILES CCCN(CCC)c1c([N+](=O)[O-])cc(C(F)(F)F)cc1[N+](=O)[O-]; InChIKey ZSDSQXJSNMTJDA-UHFFFAOYSA-N; synonyms 2,6-Dinitro-N,N-dipropyl-4-trifluoromethylaniline; KEGG C14343
4',6-Dihydroxyflavone (cpd10043): formula C15H10O4, charge 0, mass 254.0; SMILES O=c1cc(-c2ccc(O)cc2)oc2ccc(O)cc12; InChIKey FFULTBKXWHYHFQ-UHFFFAOYSA-N; KEGG C14344
Bisphenol A dimethacrylate (cpd10044): formula C23H24O4, charge 0, mass 364.0; SMILES C=C(C)C(=O)Oc1ccc(C(C)(C)c2ccc(OC(=O)C(=C)C)cc2)cc1; InChIKey QUZSUMLPWDHKCJ-UHFFFAOYSA-N; synonyms 2,2-Di(4-methacryloxyphenyl)propane; KEGG C14345
Bisphenol A bis(chloroformate) (cpd10045): formula C17H14Cl2O4, charge 0, mass 352.0; SMILES CC(C)(c1ccc(OC(=O)Cl)cc1)c1ccc(OC(=O)Cl)cc1; InChIKey MMWCQWOKHLEYSP-UHFFFAOYSA-N; synonyms 2,2-Bis[p-(chloroformyloxy)phenyl]propane; KEGG C14346
Bisphenol A ethoxylate (cpd10046): formula C19H24O4, charge 0, mass 316.0; SMILES CC(C)(c1ccc(OCCO)cc1)c1ccc(OCCO)cc1; InChIKey UUAGPGQUHZVJBQ-UHFFFAOYSA-N; synonyms 2,2-Bis[4-(2-hydroxyethoxy)phenyl]propane; Bisphenol A bis(2-hydroxyethyl)ether; KEGG C14347
Bisphenol A diglycidyl ether (cpd10047): formula C21H24O4, charge 0, mass 340.0; SMILES CC(C)(c1ccc(OCC2CO2)cc1)c1ccc(OCC2CO2)cc1; InChIKey LCFVJGUPQDGYKZ-UHFFFAOYSA-N; synonyms 2,2-Bis(4-glycidyloxyphenyl)propane; KEGG C14348
Bisphenol E (cpd10048): formula C14H14O2, charge 0, mass 214.0; SMILES CC(c1ccc(O)cc1)c1ccc(O)cc1; InChIKey HCNHNBLSNVSJTJ-UHFFFAOYSA-N; synonyms 1,1-Bis(4-hydroxyphenyl)ethane; KEGG C14349
Bisphenol AF (cpd10049): formula C15H10F6O2, charge 0, mass 336.0; SMILES Oc1ccc(C(c2ccc(O)cc2)(C(F)(F)F)C(F)(F)F)cc1; InChIKey ZFVMWEVVKGLCIJ-UHFFFAOYSA-N; synonyms 2,2-Bis(4-hydroxyphenyl)hexafluoropropane; 4,4'-(1,1,1,3,3,3-hexafluoropropane-2,2-diyl)diphenol; KEGG C14350; MetaCyc CPD-18835
4-Butoxyphenol (cpd10050): formula C10H14O2, charge 0, mass 166.0; SMILES CCCCOc1ccc(O)cc1; InChIKey MBGGFXOXUIDRJD-UHFFFAOYSA-N; KEGG C14351
6-Bromo-2-naphthol (cpd10051): formula C10H7BrO, charge 0, mass 223.0; SMILES Oc1ccc2cc(Br)ccc2c1; InChIKey YLDFTMJPQJXGSS-UHFFFAOYSA-N; KEGG C14352
2-Chlorobiphenyl (cpd10052): formula C12H9Cl, charge 0, mass 188.0; SMILES Clc1ccccc1-c1ccccc1; InChIKey LAXBNTIAOJWAOP-UHFFFAOYSA-N; synonyms 2-Monochlorobiphenyl; PCB 1; KEGG C14353
2,5-Dichlorobiphenyl (cpd10053): formula C12H8Cl2, charge 0, mass 222.0; SMILES Clc1ccc(Cl)c(-c2ccccc2)c1; InChIKey KKQWHYGECTYFIA-UHFFFAOYSA-N; synonyms PCB 9; KEGG C14354
2,6-Dichlorobiphenyl (cpd10054): formula C12H8Cl2, charge 0, mass 222.0; SMILES Clc1cccc(Cl)c1-c1ccccc1; InChIKey IYZWUWBAFUBNCH-UHFFFAOYSA-N; synonyms PCB 10; KEGG C14355
3,5-Dichlorobiphenyl (cpd10055): formula C12H8Cl2, charge 0, mass 222.0; SMILES Clc1cc(Cl)cc(-c2ccccc2)c1; InChIKey QHZSDTDMQZPUKC-UHFFFAOYSA-N; synonyms PCB 14; KEGG C14356
2,3,4-Trichlorobiphenyl (cpd10056): formula C12H7Cl3, charge 0, mass 256.0; SMILES Clc1ccc(-c2ccccc2)c(Cl)c1Cl; InChIKey IUYHQGMDSZOPDZ-UHFFFAOYSA-N; synonyms PCB 21; KEGG C14357
2,3',5-Trichlorobiphenyl (cpd10057): formula C12H7Cl3, charge 0, mass 256.0; SMILES Clc1cccc(-c2cc(Cl)ccc2Cl)c1; InChIKey ONNCPBRWFSKDMQ-UHFFFAOYSA-N; synonyms PCB 26; KEGG C14358
2,3,6-Trichlorobiphenyl (cpd10058): formula C12H7Cl3, charge 0, mass 256.0; SMILES Clc1ccc(Cl)c(-c2ccccc2)c1Cl; InChIKey LVROLHVSYNLFBE-UHFFFAOYSA-N; synonyms PCB 24; KEGG C14359
2,2',4,5-Tetrachlorobiphenyl (cpd10059): formula C12H6Cl4, charge 0, mass 290.0; SMILES Clc1cc(Cl)c(-c2ccccc2Cl)cc1Cl; InChIKey XBTHILIDLBPRPM-UHFFFAOYSA-N; synonyms PCB 48; KEGG C14360
2,3,4,4'-Tetrachlorobiphenyl (cpd10060): formula C12H6Cl4, charge 0, mass 290.0; SMILES Clc1ccc(-c2ccc(Cl)c(Cl)c2Cl)cc1; InChIKey XLDBTRJKXLKYTC-UHFFFAOYSA-N; synonyms PCB 60; KEGG C14361
2,3,4,5-Tetrachlorobiphenyl (cpd10061): formula C12H6Cl4, charge 0, mass 290.0; SMILES Clc1cc(-c2ccccc2)c(Cl)c(Cl)c1Cl; InChIKey HLQDGCWIOSOMDP-UHFFFAOYSA-N; synonyms PCB 61; KEGG C14362
2,3,5,6-Tetrachlorobiphenyl (cpd10062): formula C12H6Cl4, charge 0, mass 290.0; SMILES Clc1cc(Cl)c(Cl)c(-c2ccccc2)c1Cl; InChIKey BLAYIQLVUNIICD-UHFFFAOYSA-N; synonyms PCB 65; KEGG C14363
2,4,4',6-Tetrachlorobiphenyl (cpd10063): formula C12H6Cl4, charge 0, mass 290.0; SMILES Clc1ccc(-c2c(Cl)cc(Cl)cc2Cl)cc1; InChIKey RZFZBHKDGHISSH-UHFFFAOYSA-N; synonyms PCB 75; KEGG C14364
2,3,3',4,5-Pentachlorobiphenyl (cpd10064): formula C12H5Cl5, charge 0, mass 324.0; SMILES Clc1cccc(-c2cc(Cl)c(Cl)c(Cl)c2Cl)c1; InChIKey BQENMISTWGTJIJ-UHFFFAOYSA-N; synonyms PCB 106; KEGG C14365
2,3,4,5,6-Pentachlorobiphenyl (cpd10065): formula C12H5Cl5, charge 0, mass 324.0; SMILES Clc1c(Cl)c(Cl)c(-c2ccccc2)c(Cl)c1Cl; InChIKey GGMPTLAAIUQMIE-UHFFFAOYSA-N; synonyms PCB 116; KEGG C14366
2,2',3,3',5,5'-Hexachlorobiphenyl (cpd10066): formula C12H4Cl6, charge 0, mass 358.0; SMILES Clc1cc(Cl)c(Cl)c(-c2cc(Cl)cc(Cl)c2Cl)c1; InChIKey AJKLKINFZLWHQE-UHFFFAOYSA-N; synonyms PCB 133; KEGG C14367
Decachlorobiphenyl (cpd10067): formula C12Cl10, charge 0, mass 494.0; SMILES Clc1c(Cl)c(Cl)c(-c2c(Cl)c(Cl)c(Cl)c(Cl)c2Cl)c(Cl)c1Cl; InChIKey ONXPZLFXDMAPRO-UHFFFAOYSA-N; synonyms PCB 209; KEGG C14368
2,2',3,3',6,6'-Hexachlorobiphenyl (cpd10068): formula C12H4Cl6, charge 0, mass 358.0; SMILES Clc1ccc(Cl)c(-c2c(Cl)ccc(Cl)c2Cl)c1Cl; InChIKey FZFUUSROAHKTTF-UHFFFAOYSA-N; synonyms PCB 136; KEGG C14369
2,4-Dichloro-6-phenylphenol (cpd10069): formula C12H8Cl2O, charge 0, mass 238.0; SMILES Oc1c(Cl)cc(Cl)cc1-c1ccccc1; InChIKey AFXPPGXJWHJULD-UHFFFAOYSA-N; synonyms 2-Hydroxy-3,5-dichlorobiphenyl; 3,5-Dichloro-2-hydroxybiphenyl; KEGG C14370
3,5-Dichloro-4-hydroxybiphenyl (cpd10070): formula C12H7Cl2O, charge -1, mass 237.0; SMILES [O-]c1c(Cl)cc(-c2ccccc2)cc1Cl; InChIKey HHFXDKAXCKUSIV-UHFFFAOYSA-M; synonyms 4-Hydroxy-3,5-dichlorobiphenyl; KEGG C14371
2',3',4',5,5'-Pentachloro-2-hydroxybiphenyl (cpd10071): formula C12H5Cl5O, charge 0, mass 340.0; SMILES Oc1ccc(Cl)cc1-c1cc(Cl)c(Cl)c(Cl)c1Cl; InChIKey YIRXIYMPZUSPOV-UHFFFAOYSA-N; synonyms 2-Hydroxy-2',3',4',5,5'-pentachlorobiphenyl; KEGG C14372
2,2',3',4',5'-Pentachloro-4-biphenylol (cpd10072): formula C12H5Cl5O, charge 0, mass 340.0; SMILES Oc1ccc(-c2cc(Cl)c(Cl)c(Cl)c2Cl)c(Cl)c1; InChIKey OYJXPELCPNFWNN-UHFFFAOYSA-N; synonyms 4-Hydroxy-2,2',3',4',5'-pentachlorobiphenyl; KEGG C14373
2,2',3',4',6'-Pentachloro-4-biphenylol (cpd10073): formula C12H5Cl5O, charge 0, mass 340.0; SMILES Oc1ccc(-c2c(Cl)cc(Cl)c(Cl)c2Cl)c(Cl)c1; InChIKey BFEKLMSBXGRXSD-UHFFFAOYSA-N; synonyms 4-Hydroxy-2,2',3',4',6'-pentachlorobiphenyl; KEGG C14374
2,2',3',5',6'-Pentachloro-4-biphenylol (cpd10074): formula C12H5Cl5O, charge 0, mass 340.0; SMILES Oc1ccc(-c2c(Cl)c(Cl)cc(Cl)c2Cl)c(Cl)c1; InChIKey OAQUWXNGKQXRIX-UHFFFAOYSA-N; synonyms 4-Hydroxy-2,2',3',5',6'-pentachlorobiphenyl; KEGG C14375
2,2',4',6'-Tetrachloro-4-biphenylol (cpd10075): formula C12H6Cl4O, charge 0, mass 306.0; SMILES Oc1ccc(-c2c(Cl)cc(Cl)cc2Cl)c(Cl)c1; InChIKey QNOGRXAVIRHWCY-UHFFFAOYSA-N; synonyms 4-Hydroxy-2,2',4',6'-tetrachlorobiphenyl; KEGG C14376
2,3,3',4',5-Pentachloro-4-biphenylol (cpd10076): formula C12H5Cl5O, charge 0, mass 340.0; SMILES Oc1ccc(-c2cc(Cl)c(Cl)c(Cl)c2Cl)cc1Cl; InChIKey CGAILIYIKMFHPA-UHFFFAOYSA-N; synonyms 2',3,3',4',5'-Pentachloro-4-biphenylol; 4-Hydroxy-2',3,3',4',5'-pentachlorobiphenyl; 4-Hydroxy-PCB 106; KEGG C14377
2',3,3',4',6'-Pentachloro-4-biphenylol (cpd10077): formula C12H5Cl5O, charge 0, mass 340.0; SMILES Oc1ccc(-c2c(Cl)cc(Cl)c(Cl)c2Cl)cc1Cl; InChIKey QLPPOBFMEBKBOZ-UHFFFAOYSA-N; synonyms 4-Hydroxy-2',3,3',4',6'-pentachlorobiphenyl; KEGG C14378
2',3,3',5',6'-Pentachloro-4-biphenylol (cpd10078): formula C12H5Cl5O, charge 0, mass 340.0; SMILES Oc1ccc(-c2c(Cl)c(Cl)cc(Cl)c2Cl)cc1Cl; InChIKey VQCLALDVRKEBBH-UHFFFAOYSA-N; synonyms 4-Hydroxy-2',3,3',5',6'-pentachlorobiphenyl; KEGG C14379
2',3,4',6'-Tetrachloro-4-biphenylol (cpd10079): formula C12H6Cl4O, charge 0, mass 306.0; SMILES Oc1ccc(-c2c(Cl)cc(Cl)cc2Cl)cc1Cl; InChIKey WWRVCWDZLRVHCD-UHFFFAOYSA-N; synonyms 4-Hydroxy-2',3,4',6'-tetrachlorobiphenyl; KEGG C14380
2,2',3,4',5,5',6-Heptachloro-4-biphenylol (cpd10081): formula C12H2Cl7O, charge -1, mass 407.0; SMILES [O-]c1c(Cl)c(Cl)c(-c2cc(Cl)c(Cl)cc2Cl)c(Cl)c1Cl; InChIKey RPXRFGDJHIVRSM-UHFFFAOYSA-M; synonyms 4-Hydroxy-2,2',3,4',5,5',6-heptachlorobiphenyl; 4-Hydroxy-PCB 187; KEGG C14382
16-Ketoestradiol (cpd10082): formula C18H22O3, charge 0, mass 286.0; SMILES C[C@]12CC[C@@H]3c4ccc(O)cc4CC[C@H]3[C@@H]1CC(=O)[C@@H]2O; InChIKey KJDGFQJCHFJTRH-YONAWACDSA-N; synonyms 16-Oxo-17beta-estradiol; KEGG C14383
Benzo[b]fluorene (cpd10083): formula C17H12, charge 0, mass 216.0; SMILES c1ccc2c(c1)Cc1cc3ccccc3cc1-2; InChIKey HAPOJKSPCGLOOD-UHFFFAOYSA-N; synonyms 2,3-Benzofluorene; KEGG C14384
o-Ethylphenol (cpd10084): formula C8H10O, charge 0, mass 122.0; SMILES CCc1ccccc1O; InChIKey IXQGCWUGDFDQMF-UHFFFAOYSA-N; synonyms 1-ethyl-2-hydroxybenzene; 1-hydroxy-2-ethylbenzene; 2-Ethylphenol; 2-ethylphenol; Phlorol; phenol, 2-ethyl-; phenol, o-ethyl-; KEGG C14385; MetaCyc CPD-14170
3-Ethylphenol (cpd10085): formula C8H10O, charge 0, mass 122.0; SMILES CCc1cccc(O)c1; InChIKey HMNKTRSOROOSPP-UHFFFAOYSA-N; KEGG C14386
Sumithrin (cpd10086): formula C23H26O3, charge 0, mass 350.0; SMILES CC(C)=CC1C(C(=O)OCc2cccc(Oc3ccccc3)c2)C1(C)C; InChIKey SBNFWQZLDJGRLK-UHFFFAOYSA-N; synonyms Phenothrin; KEGG C14387
Permethrin (cpd10087): formula C21H20Cl2O3, charge 0, mass 390.0; SMILES CC1(C)C(C=C(Cl)Cl)C1C(=O)OCc1cccc(Oc2ccccc2)c1; InChIKey RLLPVAHGXHCWKJ-UHFFFAOYSA-N; synonyms 3-phenoxybenzyl 3-(2,2-dichloroethenyl)-2,2-dimethylcyclopropanecarboxylate; KEGG C14388; MetaCyc CPD-22550
Monohydroxymethoxychlor (cpd10088): formula C15H13Cl3O2, charge 0, mass 330.0; SMILES COc1ccc(C(c2ccc(O)cc2)C(Cl)(Cl)Cl)cc1; InChIKey BUZUQNXGKRJIJT-UHFFFAOYSA-N; synonyms 1,1,1-Trichloro-2-(4-hydroxyphenyl)-2-(4-methoxyphenyl)ethane; KEGG C14389
Diethylstilbestrol dimethyl ether (cpd10090): formula C20H24O2, charge 0, mass 296.0; SMILES CC/C(=C(/CC)c1ccc(OC)cc1)c1ccc(OC)cc1; InChIKey VQOAQMIKPYNCMV-FMQUCBEESA-N; synonyms (E)-1,1'-(1,2-Diethyl-1,2-ethenediyl)bis(4-methoxybenzene); KEGG C14391
Equilin (cpd10091): formula C18H20O2, charge 0, mass 268.0; SMILES C[C@]12CC[C@H]3C(=CCc4cc(O)ccc43)[C@@H]1CCC2=O; InChIKey WKRLQDKEXYKHJB-HFTRVMKXSA-N; KEGG C14392
Benzylparaben (cpd10092): formula C14H12O3, charge 0, mass 228.0; SMILES O=C(OCc1ccccc1)c1ccc(O)cc1; InChIKey MOZDKDIOPSPTBH-UHFFFAOYSA-N; synonyms Benzyl 4-hydroxybenzoate; Benzyl parahydroxybenzoate; KEGG C14393
2-Phenylpropene (cpd10094): formula C9H10, charge 0, mass 118.0; SMILES C=C(C)c1ccccc1; InChIKey XYLMUPLGERFSHI-UHFFFAOYSA-N; synonyms 1-Methyl-1-phenylethylene; alpha-Methylstyrene; KEGG C14395
Cumene (cpd10095): formula C9H12, charge 0, mass 120.0; SMILES CC(C)c1ccccc1; InChIKey RWGFKTVRMDUZSP-UHFFFAOYSA-N; synonyms (1-Methylethyl)benzene; (1-methylethyl)benzene; 2-Phenylpropane; 2-phenylpropane; Isopropylbenzene; isopropylbenzene; KEGG C14396; MetaCyc CPD0-2360
Ethylenethiourea (cpd10097): formula C3H6N2S, charge 0, mass 102.0; SMILES S=C1NCCN1; InChIKey PDQAZBWRQCGBEV-UHFFFAOYSA-N; synonyms 2-Mercaptoimidazoline; KEGG C14398
1,3-Dichloro-2-propanol (cpd10098): formula C3H6Cl2O, charge 0, mass 128.0; SMILES OC(CCl)CCl; InChIKey DEWLEGDTCGBNGU-UHFFFAOYSA-N; KEGG C14399
1,2,3-Trichloropropane (cpd10099): formula C3H5Cl3, charge 0, mass 146.0; SMILES ClCC(Cl)CCl; InChIKey CFXQEHVMCRXUSD-UHFFFAOYSA-N; KEGG C14400
o-Phenylenediamine (cpd10101): formula C6H8N2, charge 0, mass 108.0; SMILES Nc1ccccc1N; InChIKey GEYOCULIXLDCMW-UHFFFAOYSA-N; synonyms 1,2-Diaminobenzene; 1,2-benzenediamine; 2-Phenylene diamine; 2-aminoaniline; o-benzenediamine; o-diaminobenzene; orthamine; KEGG C14402; MetaCyc CPD-9107